2-methyl-2-(4-(((4-methyl-2-(4-trifluoromethylphenyl)-thiazol-5-ylcarbonyl)amino)methyl)phenoxy)propionic acid
Danio rerio, Comparative Toxicogenomics Database, MeSH C518308

Effects on cell and tissue processes:
- 2-methyl-2-(4-(((4-methyl-2-(4-trifluoromethylphenyl)-thiazol-5-ylcarbonyl)amino)methyl)phenoxy)propionic acid affects lipid metabolic process, in Embryo, Nonmammalian (PMID 34302850)
- [2-methyl-2-(4-(((4-methyl-2-(4-trifluoromethylphenyl)-thiazol-5-ylcarbonyl)amino)methyl)phenoxy)propionic acid affects lipid metabolic process] which results in decreased abundance of Lipids, in Embryo, Nonmammalian (PMID 34302850)
- 2-methyl-2-(4-(((4-methyl-2-(4-trifluoromethylphenyl)-thiazol-5-ylcarbonyl)amino)methyl)phenoxy)propionic acid affects pancreas development, in Embryo, Nonmammalian, Pancreas (PMID 34302850)
